Pathway: protein lipoylation via endogenous pathway
Organism: Bacillus anthracis (strain A0248)

Class: Protein modification

Sub-pathway: protein N(6)-(lipoyl)lysine from octanoyl-[acyl-carrier-protein]
Member: Lipoyl synthase, gene lipA (BAA_5241), UniProt C3PDK2, EC 2.8.1.8
  [[Fe-S] cluster scaffold protein carrying a second [4Fe-4S](2+) cluster] + N(6)-octanoyl-L-lysyl-[protein] + 2 oxidized [2Fe-2S]-[ferredoxin] + 2 S-adenosyl-L-methionine + 4 H(+) = [[Fe-S] cluster scaffold protein] + N(6)-[(R)-dihydrolipoyl]-L-lysyl-[protein] + 4 Fe(3+) + 2 hydrogen sulfide + 2 5'-deoxyadenosine + 2 L-methionine + 2 reduced [2Fe-2S]-[ferredoxin] [RHEA:16585]
  Cofactors: [4Fe-4S] cluster
  Location: Cytoplasm
  Evidence for the pathway: by sequence model
